L-proline biosynthesis in Azotobacter vinelandii (strain DJ / ATCC BAA-1303)

Class: Amino-acid biosynthesis

Sub-pathway: L-glutamate 5-semialdehyde from L-glutamate
Step 2 of 2: Gamma-glutamyl phosphate reductase, gene proA (Avin_08350), UniProt C1DMQ0, EC 1.2.1.41
  L-glutamate 5-semialdehyde + phosphate + NADP(+) = L-glutamyl 5-phosphate + NADPH + H(+) [RHEA:19541]
  Location: Cytoplasm
  Function: Catalyzes the NADPH-dependent reduction of L-glutamate 5-phosphate into L-glutamate 5-semialdehyde and phosphate. The product spontaneously undergoes cyclization to form 1-pyrroline-5-carboxylate.
  Evidence for the pathway: by sequence model
